Pathway: pyridoxal 5'-phosphate salvage
Organism: Escherichia coli O45:K1 (strain S88 / ExPEC)

Class: Cofactor metabolism

Sub-pathway: pyridoxal 5'-phosphate from pyridoxal
Step 1 of 1: Pyridoxine/pyridoxal/pyridoxamine kinase, gene pdxK (ECS88_2608), UniProt B7MHS2, EC 2.7.1.35
  pyridoxal + ATP = pyridoxal 5'-phosphate + ADP + H(+) [RHEA:10224]
  pyridoxine + ATP = pyridoxine 5'-phosphate + ADP + H(+) [RHEA:25108]
  pyridoxamine + ATP = pyridoxamine 5'-phosphate + ADP + H(+) [RHEA:25104]
  Cofactors: Mg(2+)
  Evidence for the pathway: by sequence model

Sub-pathway: pyridoxamine 5'-phosphate from pyridoxamine
Step 1 of 1: Pyridoxine/pyridoxal/pyridoxamine kinase, gene pdxK (ECS88_2608), UniProt B7MHS2, EC 2.7.1.35
  pyridoxal + ATP = pyridoxal 5'-phosphate + ADP + H(+) [RHEA:10224]
  pyridoxine + ATP = pyridoxine 5'-phosphate + ADP + H(+) [RHEA:25108]
  pyridoxamine + ATP = pyridoxamine 5'-phosphate + ADP + H(+) [RHEA:25104]
  Cofactors: Mg(2+)
  Function: B6-vitamer kinase involved in the salvage pathway of pyridoxal 5'-phosphate (PLP). Catalyzes the phosphorylation of pyridoxine (PN), pyridoxal (PL), and pyridoxamine (PM), forming their respective 5'-phosphorylated esters, i.e. PNP, PLP and PMP.
  Evidence for the pathway: by sequence model

Sub-pathway: pyridoxal 5'-phosphate from pyridoxamine 5'-phosphate
Step 1 of 1: Pyridoxine/pyridoxamine 5'-phosphate oxidase, gene pdxH (ECS88_1686), UniProt B7M9Z2, EC 1.4.3.5
  pyridoxamine 5'-phosphate + O2 + H2O = pyridoxal 5'-phosphate + H2O2 + NH4(+) [RHEA:15817]
  pyridoxine 5'-phosphate + O2 = pyridoxal 5'-phosphate + H2O2 [RHEA:15149]
  Cofactors: FMN
  Evidence for the pathway: by sequence model

Sub-pathway: pyridoxine 5'-phosphate from pyridoxine
Step 1 of 1: Pyridoxine/pyridoxal/pyridoxamine kinase, gene pdxK (ECS88_2608), UniProt B7MHS2, EC 2.7.1.35
  pyridoxal + ATP = pyridoxal 5'-phosphate + ADP + H(+) [RHEA:10224]
  pyridoxine + ATP = pyridoxine 5'-phosphate + ADP + H(+) [RHEA:25108]
  pyridoxamine + ATP = pyridoxamine 5'-phosphate + ADP + H(+) [RHEA:25104]
  Cofactors: Mg(2+)
  Evidence for the pathway: by sequence model

Sub-pathway: pyridoxal 5'-phosphate from pyridoxine 5'-phosphate
Step 1 of 1: Pyridoxine/pyridoxamine 5'-phosphate oxidase, gene pdxH (ECS88_1686), UniProt B7M9Z2, EC 1.4.3.5
  pyridoxamine 5'-phosphate + O2 + H2O = pyridoxal 5'-phosphate + H2O2 + NH4(+) [RHEA:15817]
  pyridoxine 5'-phosphate + O2 = pyridoxal 5'-phosphate + H2O2 [RHEA:15149]
  Cofactors: FMN
  Evidence for the pathway: by sequence model
